Data on one enzyme class from the literature (BRENDA)
Reaction: 3-dehydro-L-gulonate + NAD(P)+ = (4R,5S)-4,5,6-trihydroxy-2,3-dioxohexanoate + NAD(P)H + H+

Volk, W.A.; Larsen, J.L. beta-Keto-L-gulonic acid as an intermediate in the bacterial metabolism of ascorbic acid (1962), J. Biol. Chem., 237, 2454-2457.
Organisms: Klebsiella aerogenes
Natural substrates and products: (4R,5S)-4,5,6-trihydroxy-2,3-dioxohexanoate + NAD(P)H -> 3-dehydro-L-gulonate + NAD(P)+
Substrates and products: 2,3-diketogulonic acid + NADH + H+ <=> 3-dehydro-L-gulonate + NAD+
Cofactors: NADH (twice effective compared to NADPH); NADPH (NADH 2fold more effective)
Inhibitors (-): p-chloromercuribenzoate (32% inhibition at 1 mM, not reversal by GSH)
KM: 0.016 mM for NADH; 0.022 mM for NADPH; 1.16 mM for (4R,5S)-4,5,6-trihydroxy-2,3-dioxohexanoate
Specific activity: 8.06 µmol/min/mg
Source tissue: cell culture
pH optimum: 6.5
pH range: 5.2-8.4 (50% of maximal activity at pH 5.2 and pH 8.4)
Storage: 0°C, 0.03 M Tris-HCl, pH 7.7, 0.62 mg protein/ml, 85% retaining activity in 4 weeks
Purification: partial

Enzyme: EC 1.1.1.130: 3-dehydro-L-gulonate 2-dehydrogenase.
Class: Oxidoreductases > Acting on the CH-OH group of donors > With NAD+ or NADP+ as acceptor
Synonyms: 3-keto-L-gulonate dehydrogenase, 3-ketogulonate dehydrogenase
KEGG pathways: Ascorbate and aldarate metabolism; Pentose and glucuronate interconversions
BRENDA pathways: ascorbate metabolism
MetaCyc pathways: L-ascorbate degradation II (bacterial, aerobic)